8-Geranylesculetin
KEGG compound C21496

## Reactions
* Geranyl diphosphate + Esculetin <=> Diphosphate + 8-Geranylesculetin (R11603, EC 2.5.1.138)
